two-component system, sensor histidine kinase FlrB
KEGG ortholog K10942
Symbol: flrB, fleS, flaL
EC: 2.7.13.3

[Pathways]
- Two-component system (map02020)
- Biofilm formation - Vibrio cholerae (map05111)

[Functional classification]
- KEGG Orthology (KO) > Brite Hierarchies > Protein families: metabolism > Protein kinases
- KEGG Orthology (KO) > Brite Hierarchies > Protein families: signaling and cellular processes > Two-component system
- KEGG Orthology (KO) > Brite Hierarchies > Protein families: signaling and cellular processes > Bacterial motility proteins
- Enzymes > 2. Transferases > 2.7  Transferring phosphorus-containing groups > 2.7.13  Protein-histidine kinases > 2.7.13.3  histidine kinase
- Protein kinases > Histidine kinases > Other
- Two-component system > Other families > FlrB-FlrC (polar flagellar synthesis)
- Bacterial motility proteins > Flagellar system > Flagellar assembly proteins > Others

[Genes in model organisms]
- Pseudomonas aeruginosa PAO1: fleS

[Cross-references]
- COG: COG0642
- GO: 0000155

[References]
- Moisi M et al. A novel regulatory protein involved in motility of Vibrio cholerae. J Bacteriol 191:7027-38 (2009) doi:10.1128/JB.00948-09
- Wilhelms M et al. Transcriptional hierarchy of Aeromonas hydrophila polar-flagellum genes. J Bacteriol 193:5179-90 (2011) doi:10.1128/JB.05355-11
- Correa NE et al. Phosphorylation of the flagellar regulatory protein FlrC is necessary for Vibrio cholerae motility and enhanced colonization. Mol Microbiol 35:743-55 (2000) doi:10.1046/j.1365-2958.2000.01745.x
